Biobased chiral semi-crystalline or amorphous high-performance polyamides and their scalable stereoselective synthesis
Biobased chiral semi-crystalline or amorphous high-performance polyamides and their scalable stereoselective synthesis. Paul N. Stockmann, et al. Nat Commun. 2020;11:509. PMC6981233, F1

Synthesis pathway with yields and diastereomeric excess (de) of intermediates for the production of the lactam isomers 5-3S and 5-3R (yields refer to the small-scale experiments from purified starting material). The labelling of the stereo-centre C3 at all intermediates follows the recommendation for terpene carbon skeleton numbering of M. W. Grafflin, which suggest that the initial carbon labels of (+)-3-carene are fixed also in case of functionalization.

Text mining of the figure suggests these Homo sapiens genes: TIMP1, CALB1, NBN, NME1
